Organism: Homo sapiens
Source: iPTMnet

Substrates (phosphorylation sites) (1):
- ETS2 (ETS proto-oncogene 2, transcription factor): S220 (SIGNOR); S225 (SIGNOR); PMID 24218572

Enzyme: CDK10 (cyclin dependent kinase 10)
